Caption: The biosynthesis pathways of typical flavonoids and stilbenoids and the related biosensors. The biosynthesis of flavonoids and stilbenoids is derived from the shikimate pathway. Many biosensors have been developed to sense the key intermediates, including the p-coumaric acid-responsive biosensor PadR, the p-coumaroyl-CoA-responsive biosensor CouR and the naringenin-responsive biosensor FdeR. Flavonoid-responsive biosensors are also designed. TtgR was engineered to sense resveratrol, FdeR was designed to sense naringenin and QdoR was engineered to sense kaempferol and quercetin. G-6-P, glucose-6-phosphate; E-4-P, erythrose 4-phosphate; DAHP, 3-deoxy-arabino-heptulosonate 7-phosphate; PP pathway, pentose phosphate pathway
Paper: Application of Metabolite-Responsive Biosensors for Plant Natural Products Biosynthesis. Jianli Zhang, et al. Biosensors (Basel). 2023 Jun;13(6). PMC10296705, F3
Pathway figure: Biosynthesis pathways of typical flavonoids and stilbenoids and the related biosensors
